MNXR159130: Lecithin-Cholesterol Acyltransferase, Formation of 1-Docosahexenoylglyceroethanolamine (Delta 4, 7, 10, 13, 16, 19)

Reaction: Cholesterol ester (from FULLR2) (MNXM10930) + 1-Docosahexenoylglyceroethanolamine (Delta 4, 7, 10, 13, 16, 19), Lpe (22:6) (MNXM1093909) = phosphatidylethanolamine (MNXM115) + cholesterol (MNXM726122)
Not balanced or not checked.
Compounds:
- Cholesterol ester (from FULLR2) (MNXM10930; biggM:xolest2_hs), C28H45O2*, charge 0, SMILES [*]C(=O)O[C@H]1CC[C@@]2(C)C(=CC[C@H]3[C@@H]4CC[C@H]([C@H](C)CCCC(C)C)[C@@]4(C)CC[C@@H]32)C1
- 1-Docosahexenoylglyceroethanolamine (Delta 4, 7, 10, 13, 16, 19), Lpe (22:6) (MNXM1093909; biggM:pe226_hs)
- phosphatidylethanolamine (MNXM115; chebi:16038), C7H12NO8P*2, charge 0, SMILES [*]C(=O)OCC(COP(=O)(O)OCCN)OC([*])=O
- cholesterol (MNXM726122; chebi:16113), C27H46O, charge 0, SMILES CC(C)CCC[C@@H](C)[C@H]1CC[C@H]2[C@@H]3CC=C4C[C@@H](O)CC[C@]4(C)[C@H]3CC[C@]12C

The same reaction in each source database:
- BiGG LCAT41e (Lecithin-Cholesterol Acyltransferase, Formation of 1-Docosahexenoylglyceroethanolamine (Delta 4, 7, 10, 13, 16, 19)): Cholesterol ester (from FULLR2) + 1-Docosahexenoylglyceroethanolamine (Delta 4, 7, 10, 13, 16, 19), Lpe (22:6) = Chsterol c + Phosphatidylethanolamine (homo sapiens)
